Pathway: peptidoglycan biosynthesis
Organism: Geobacter sulfurreducens (strain DL-1 / KN400)

Class: Cell wall biogenesis

Member: Probable peptidoglycan glycosyltransferase FtsW, gene ftsW (KN400_3009), UniProt D7AEL2, EC 2.4.99.28
  [GlcNAc-(1->4)-Mur2Ac(oyl-L-Ala-gamma-D-Glu-L-Lys-D-Ala-D-Ala)](n)-di-trans,octa-cis-undecaprenyl diphosphate + beta-D-GlcNAc-(1->4)-Mur2Ac(oyl-L-Ala-gamma-D-Glu-L-Lys-D-Ala-D-Ala)-di-trans,octa-cis-undecaprenyl diphosphate = [GlcNAc-(1->4)-Mur2Ac(oyl-L-Ala-gamma-D-Glu-L-Lys-D-Ala-D-Ala)](n+1)-di-trans,octa-cis-undecaprenyl diphosphate + di-trans,octa-cis-undecaprenyl diphosphate + H(+) [RHEA:23708]
  Location: Cell inner membrane; Multi-pass membrane protein
  Function: Peptidoglycan polymerase that is essential for cell division.
  Evidence for the pathway: by sequence model
